# EPHA1 (EPH receptor A1)

Organism: Homo sapiens
Source: PhosphoSitePlus kinase-substrate dataset
Notation: residue and position, then seven residues on each side, with modifiable residues in lower case

Substrates (1):
- GJB1 (gap junction protein beta 1): Y243 GHRLsPEyKQNEINk (in vivo and in vitro)
